beta-D-Glucosyl-2-coumarinate (cpd03469) in ModelSEED biochemistry

formula C15H17O8, charge -1, mass 325.0; SMILES O=C([O-])/C=C\c1ccccc1O[C@@H]1O[C@H](CO)[C@@H](O)[C@H](O)[C@H]1O; InChIKey GVRIYIMNJGULCZ-QLFWQTQQSA-M

Synonyms: (2Z)-3-[2-(beta-D-glucopyranosyloxy)phenyl]acrylate; (2Z)-3-[2-(beta-D-glucopyranosyloxy)phenyl]prop-2-enoate; cis-beta-D-Glucosyl-2-hydroxycinnamate; cis-beta-D-glucosyl-2-hydroxycinnamate; cis-coumarinate-beta-D-glucosyl; cis-coumarinic acid-beta-D-glucoside; coumarinate glucoside; coumarinic acid glucoside

KEGG C05839; MetaCyc CPD-7417; ChEBI 62223; BiGG bdg2hc

Formed in:
- beta-D-Glucosyl-2-coumarate <=> beta-D-Glucosyl-2-coumarinate (rxn03203, EC 5.2.1.-)
- D-Glucose + 2-Coumarinate => H2O + beta-D-Glucosyl-2-coumarinate (rxn03402, EC 3.2.1.21)
- beta-D-Glucose + 2-Coumarinate => H2O + beta-D-Glucosyl-2-coumarinate (rxn15505, EC 3.2.1.21)
- 2-Coumarinate + alpha-D-Glucose => H2O + beta-D-Glucosyl-2-coumarinate (rxn15506, EC 3.2.1.21)